Reaction: a [reduced DsbG protein] + an oxidized thioredoxin = an [oxidized DsbG protein] + a reduced thioredoxin
Mass and charge balanced.
Compounds:
- a [reduced DsbG protein] (MNXM1134912; metacycM:a-reduced-DsbG-protein), C10H14N4O4S2*4, charge 0, SMILES [*]N[C@@H](CS)C(=O)N[C@@H]([*])C(=O)N[C@@H]([*])C(=O)N[C@@H](CS)C([*])=O
- an oxidized thioredoxin (MNXM729078; metacycM:Ox-Thioredoxin), C10H12N4O4S2*4, charge 0, SMILES [*]NC1CSSCC(C([*])=O)NC(=O)C([*])NC(=O)C([*])NC1=O
- an [oxidized DsbG protein] (MNXM1134922; metacycM:an-oxidized-DsbG-protein), C10H12N4O4S2*4, charge 0, SMILES [*]N[C@H]1CSSC[C@@H](C([*])=O)NC(=O)[C@H]([*])NC(=O)[C@H]([*])NC1=O
- a reduced thioredoxin (MNXM741335; metacycM:Red-Thioredoxin), C10H14N4O4S2*4, charge 0, SMILES [*]NC(CS)C(=O)NC([*])C(=O)NC([*])C(=O)NC(CS)C([*])=O

The same reaction in each source database:
- MetaCyc: a [reduced DsbG protein] + an oxidized thioredoxin <= an [oxidized DsbG protein] + a reduced thioredoxin

Names: thioredoxin:protein disulfide reductase
EC numbers: 1.8.4.16 (thioredoxin:protein disulfide reductase)
Source identifiers: MetaCyc RXN-24008
MetaNetX MNXR200469
